MNXR206247: reaction in the MetaNetX namespace

Reaction: 1-Octadeca-Trienoylglycerophosphocholine, Sn1-Lpc (18:3, Delta 9, 12, 15) (MNXM1560705) + R total 2 position (MNXM1563867) = Phosphatidylcholine (MNXM1564056) + H2O (WATER)
Not balanced or not checked.
Compounds:
- 1-Octadeca-Trienoylglycerophosphocholine, Sn1-Lpc (18:3, Delta 9, 12, 15) (MNXM1560705; vmhM:pcholn183_hs), C26H49NO7P, charge 1, SMILES CCC=CCC=CCC=CCCCCCCCC(=O)OCC(O)COP(=O)(O)OCC[N+](C)(C)C
- R total 2 position (MNXM1563867; vmhM:Rtotal2), CO2*, charge -1, SMILES [*]C(=O)[O-]
- Phosphatidylcholine (MNXM1564056; vmhM:pchol_hs), C10H18NO8P*2, charge 0, SMILES [*]C(=O)OCC(COP(=O)([O-])OCC[N+](C)(C)C)OC([*])=O
- H2O (WATER; mnx:WATER), H2O, charge 0, SMILES [H]O[H]

The same reaction in each source database:
- VMH PCHOLN183_HSPLA2: Water + Phosphatidylcholine => h + R total 2 position + 1-Octadeca-Trienoylglycerophosphocholine, Sn1-Lpc (18:3, Delta 9, 12, 15)
